phenylacetyl-CoA:L-glutamine alpha-N-phenylacetyltransferase
KEGG reaction R04776

Equation:
L-Glutamate + 4-Hydroxyphenylacetyl-CoA <=> CoA + 4-Hydroxyphenylacetylglutamic acid

Compounds:
- CoA (C00010, C21H36N7O16P3S)
- L-Glutamate (C00025, C5H9NO4)
- 4-Hydroxyphenylacetyl-CoA (C05338, C29H42N7O18P3S)
- 4-Hydroxyphenylacetylglutamic acid (C05595, C13H15NO6)

Substrate-product pairs:
- CoA / 4-Hydroxyphenylacetyl-CoA (RC00004)
- L-Glutamate / 4-Hydroxyphenylacetylglutamic acid (RC00064)
- 4-Hydroxyphenylacetyl-CoA / 4-Hydroxyphenylacetylglutamic acid (RC02867)

Pathways:
- Tyrosine metabolism (map00350)

Enzymes:
- glutamine N-phenylacetyltransferase (EC 2.3.1.14)
